Pathway: tRNA modification
Organism: Albidiferax ferrireducens (strain ATCC BAA-621 / DSM 15236 / T118) (Rhodoferax ferrireducens)

Class: tRNA modification

Member: tRNA-cytidine(32) 2-sulfurtransferase, gene ttcA (Rfer_0815), UniProt Q220I8, EC 2.8.1.-
  cytidine(32) in tRNA + S-sulfanyl-L-cysteinyl-[cysteine desulfurase] + AH2 + ATP => 2-thiocytidine(32) in tRNA + L-cysteinyl-[cysteine desulfurase] + A + AMP + diphosphate + H(+) [RHEA:57048]
  Cofactors: Mg(2+), [4Fe-4S] cluster
  Location: Cytoplasm
  Evidence for the pathway: by sequence model
